PathWhiz transport with no transporter recorded (Bos taurus)

PC(22:2(13Z,16Z)/22:6(4Z,7Z,10Z,13Z,16Z,19Z)): Endoplasmic Reticulum Membrane <=> Mitochondrial membrane
PE(22:2(13Z,16Z)/24:0): Mitochondrial Inner Membrane => Mitochondrial membrane
PE(22:2(13Z,16Z)/24:0): Endoplasmic Reticulum Membrane => Mitochondrial membrane
PC(22:2(13Z,16Z)/24:0): Endoplasmic Reticulum Membrane <=> Mitochondrial membrane
PE(22:2(13Z,16Z)/24:1(15Z)): Mitochondrial Inner Membrane => Mitochondrial membrane
PE(22:2(13Z,16Z)/24:1(15Z)): Endoplasmic Reticulum Membrane => Mitochondrial membrane
PC(22:2(13Z,16Z)/24:1(15Z)): Endoplasmic Reticulum Membrane <=> Mitochondrial membrane
PE(22:4(7Z,10Z,13Z,16Z)/22:4(7Z,10Z,13Z,16Z)): Mitochondrial Inner Membrane => Mitochondrial membrane
PE(22:4(7Z,10Z,13Z,16Z)/22:4(7Z,10Z,13Z,16Z)): Endoplasmic Reticulum Membrane => Mitochondrial membrane
PC(22:4(7Z,10Z,13Z,16Z)/22:4(7Z,10Z,13Z,16Z)): Endoplasmic Reticulum Membrane <=> Mitochondrial membrane
PE(22:4(7Z,10Z,13Z,16Z)/22:5(4Z,7Z,10Z,13Z,16Z)): Mitochondrial Inner Membrane => Mitochondrial membrane
PE(22:4(7Z,10Z,13Z,16Z)/22:5(4Z,7Z,10Z,13Z,16Z)): Endoplasmic Reticulum Membrane => Mitochondrial membrane
PC(22:4(7Z,10Z,13Z,16Z)/22:5(4Z,7Z,10Z,13Z,16Z)): Endoplasmic Reticulum Membrane <=> Mitochondrial membrane
PE(22:4(7Z,10Z,13Z,16Z)/22:5(7Z,10Z,13Z,16Z,19Z)): Mitochondrial Inner Membrane => Mitochondrial membrane
PE(22:4(7Z,10Z,13Z,16Z)/22:5(7Z,10Z,13Z,16Z,19Z)): Endoplasmic Reticulum Membrane => Mitochondrial membrane
PC(22:4(7Z,10Z,13Z,16Z)/22:5(7Z,10Z,13Z,16Z,19Z)): Endoplasmic Reticulum Membrane <=> Mitochondrial membrane
PE(22:4(7Z,10Z,13Z,16Z)/22:6(4Z,7Z,10Z,13Z,16Z,19Z)): Mitochondrial Inner Membrane => Mitochondrial membrane
PE(22:4(7Z,10Z,13Z,16Z)/22:6(4Z,7Z,10Z,13Z,16Z,19Z)): Endoplasmic Reticulum Membrane => Mitochondrial membrane
PC(22:4(7Z,10Z,13Z,16Z)/22:6(4Z,7Z,10Z,13Z,16Z,19Z)): Endoplasmic Reticulum Membrane <=> Mitochondrial membrane
PE(22:4(7Z,10Z,13Z,16Z)/24:0): Mitochondrial Inner Membrane => Mitochondrial membrane
PE(22:4(7Z,10Z,13Z,16Z)/24:0): Endoplasmic Reticulum Membrane => Mitochondrial membrane
PC(22:4(7Z,10Z,13Z,16Z)/24:0): Endoplasmic Reticulum Membrane <=> Mitochondrial membrane
PE(22:4(7Z,10Z,13Z,16Z)/24:1(15Z)): Mitochondrial Inner Membrane => Mitochondrial membrane
PE(22:4(7Z,10Z,13Z,16Z)/24:1(15Z)): Endoplasmic Reticulum Membrane => Mitochondrial membrane
PC(22:4(7Z,10Z,13Z,16Z)/24:1(15Z)): Endoplasmic Reticulum Membrane <=> Mitochondrial membrane
PE(22:5(4Z,7Z,10Z,13Z,16Z)/22:5(4Z,7Z,10Z,13Z,16Z)): Mitochondrial Inner Membrane => Mitochondrial membrane
PE(22:5(4Z,7Z,10Z,13Z,16Z)/22:5(4Z,7Z,10Z,13Z,16Z)): Endoplasmic Reticulum Membrane => Mitochondrial membrane
PC(22:5(4Z,7Z,10Z,13Z,16Z)/22:5(4Z,7Z,10Z,13Z,16Z)): Endoplasmic Reticulum Membrane <=> Mitochondrial membrane
PE(22:5(4Z,7Z,10Z,13Z,16Z)/22:5(7Z,10Z,13Z,16Z,19Z)): Mitochondrial Inner Membrane => Mitochondrial membrane
PE(22:5(4Z,7Z,10Z,13Z,16Z)/22:5(7Z,10Z,13Z,16Z,19Z)): Endoplasmic Reticulum Membrane => Mitochondrial membrane
PC(22:5(4Z,7Z,10Z,13Z,16Z)/22:5(7Z,10Z,13Z,16Z,19Z)): Endoplasmic Reticulum Membrane <=> Mitochondrial membrane
PE(22:5(4Z,7Z,10Z,13Z,16Z)/22:6(4Z,7Z,10Z,13Z,16Z,19Z)): Mitochondrial Inner Membrane => Mitochondrial membrane
PE(22:5(4Z,7Z,10Z,13Z,16Z)/22:6(4Z,7Z,10Z,13Z,16Z,19Z)): Endoplasmic Reticulum Membrane => Mitochondrial membrane
PC(22:5(4Z,7Z,10Z,13Z,16Z)/22:6(4Z,7Z,10Z,13Z,16Z,19Z)): Endoplasmic Reticulum Membrane <=> Mitochondrial membrane
PE(22:5(4Z,7Z,10Z,13Z,16Z)/24:0): Mitochondrial Inner Membrane => Mitochondrial membrane
PE(22:5(4Z,7Z,10Z,13Z,16Z)/24:0): Endoplasmic Reticulum Membrane => Mitochondrial membrane
PC(22:5(4Z,7Z,10Z,13Z,16Z)/24:0): Endoplasmic Reticulum Membrane <=> Mitochondrial membrane
PE(22:5(4Z,7Z,10Z,13Z,16Z)/24:1(15Z)): Mitochondrial Inner Membrane => Mitochondrial membrane
PE(22:5(4Z,7Z,10Z,13Z,16Z)/24:1(15Z)): Endoplasmic Reticulum Membrane => Mitochondrial membrane
PC(22:5(4Z,7Z,10Z,13Z,16Z)/24:1(15Z)): Endoplasmic Reticulum Membrane <=> Mitochondrial membrane
PE(22:5(7Z,10Z,13Z,16Z,19Z)/22:5(7Z,10Z,13Z,16Z,19Z)): Mitochondrial Inner Membrane => Mitochondrial membrane
PE(22:5(7Z,10Z,13Z,16Z,19Z)/22:5(7Z,10Z,13Z,16Z,19Z)): Endoplasmic Reticulum Membrane => Mitochondrial membrane
PC(22:5(7Z,10Z,13Z,16Z,19Z)/22:5(7Z,10Z,13Z,16Z,19Z)): Endoplasmic Reticulum Membrane <=> Mitochondrial membrane
PE(22:5(7Z,10Z,13Z,16Z,19Z)/22:6(4Z,7Z,10Z,13Z,16Z,19Z)): Mitochondrial Inner Membrane => Mitochondrial membrane
PE(22:5(7Z,10Z,13Z,16Z,19Z)/22:6(4Z,7Z,10Z,13Z,16Z,19Z)): Endoplasmic Reticulum Membrane => Mitochondrial membrane
PC(22:5(7Z,10Z,13Z,16Z,19Z)/22:6(4Z,7Z,10Z,13Z,16Z,19Z)): Endoplasmic Reticulum Membrane <=> Mitochondrial membrane
PE(22:5(7Z,10Z,13Z,16Z,19Z)/24:0): Mitochondrial Inner Membrane => Mitochondrial membrane
PE(22:5(7Z,10Z,13Z,16Z,19Z)/24:0): Endoplasmic Reticulum Membrane => Mitochondrial membrane
PC(22:5(7Z,10Z,13Z,16Z,19Z)/24:0): Endoplasmic Reticulum Membrane <=> Mitochondrial membrane
PE(22:5(7Z,10Z,13Z,16Z,19Z)/24:1(15Z)): Mitochondrial Inner Membrane => Mitochondrial membrane
PE(22:5(7Z,10Z,13Z,16Z,19Z)/24:1(15Z)): Endoplasmic Reticulum Membrane => Mitochondrial membrane
PC(22:5(7Z,10Z,13Z,16Z,19Z)/24:1(15Z)): Endoplasmic Reticulum Membrane <=> Mitochondrial membrane
PE(22:6(4Z,7Z,10Z,13Z,16Z,19Z)/22:6(4Z,7Z,10Z,13Z,16Z,19Z)): Mitochondrial Inner Membrane => Mitochondrial membrane
PE(22:6(4Z,7Z,10Z,13Z,16Z,19Z)/22:6(4Z,7Z,10Z,13Z,16Z,19Z)): Endoplasmic Reticulum Membrane => Mitochondrial membrane
PC(22:6(4Z,7Z,10Z,13Z,16Z,19Z)/22:6(4Z,7Z,10Z,13Z,16Z,19Z)): Endoplasmic Reticulum Membrane <=> Mitochondrial membrane
PE(22:6(4Z,7Z,10Z,13Z,16Z,19Z)/24:0): Mitochondrial Inner Membrane => Mitochondrial membrane
PE(22:6(4Z,7Z,10Z,13Z,16Z,19Z)/24:0): Endoplasmic Reticulum Membrane => Mitochondrial membrane
PC(22:6(4Z,7Z,10Z,13Z,16Z,19Z)/24:0): Endoplasmic Reticulum Membrane <=> Mitochondrial membrane
PE(22:6(4Z,7Z,10Z,13Z,16Z,19Z)/24:1(15Z)): Mitochondrial Inner Membrane => Mitochondrial membrane
PE(22:6(4Z,7Z,10Z,13Z,16Z,19Z)/24:1(15Z)): Endoplasmic Reticulum Membrane => Mitochondrial membrane
PC(22:6(4Z,7Z,10Z,13Z,16Z,19Z)/24:1(15Z)): Endoplasmic Reticulum Membrane <=> Mitochondrial membrane
PE(24:0/24:0): Mitochondrial Inner Membrane => Mitochondrial membrane
PE(24:0/24:0): Endoplasmic Reticulum Membrane => Mitochondrial membrane
PC(24:0/24:0): Endoplasmic Reticulum Membrane <=> Mitochondrial membrane
PE(24:0/24:1(15Z)): Mitochondrial Inner Membrane => Mitochondrial membrane
PE(24:0/24:1(15Z)): Endoplasmic Reticulum Membrane => Mitochondrial membrane
PC(24:0/24:1(15Z)): Endoplasmic Reticulum Membrane <=> Mitochondrial membrane
PE(24:1(15Z)/24:1(15Z)): Mitochondrial Inner Membrane => Mitochondrial membrane
PE(24:1(15Z)/24:1(15Z)): Endoplasmic Reticulum Membrane => Mitochondrial membrane
PC(24:1(15Z)/24:1(15Z)): Endoplasmic Reticulum Membrane <=> Mitochondrial membrane
PS(14:0/14:0): Endoplasmic Reticulum Membrane => Mitochondrial Inner Membrane
PE(14:0/14:0): Endoplasmic Reticulum Membrane <=> Mitochondrial Inner Membrane
PS(14:0/14:1(9Z)): Endoplasmic Reticulum Membrane => Mitochondrial Inner Membrane
PE(14:0/14:1(9Z)): Endoplasmic Reticulum Membrane <=> Mitochondrial Inner Membrane
PS(14:0/15:0): Endoplasmic Reticulum Membrane => Mitochondrial Inner Membrane
PE(14:0/15:0): Endoplasmic Reticulum Membrane <=> Mitochondrial Inner Membrane
PS(14:0/16:0): Endoplasmic Reticulum Membrane => Mitochondrial Inner Membrane
PE(14:0/16:0): Endoplasmic Reticulum Membrane <=> Mitochondrial Inner Membrane
PS(14:0/16:1(9Z)): Endoplasmic Reticulum Membrane => Mitochondrial Inner Membrane
PE(14:0/16:1(9Z)): Endoplasmic Reticulum Membrane <=> Mitochondrial Inner Membrane
PS(14:0/18:0): Endoplasmic Reticulum Membrane => Mitochondrial Inner Membrane
PE(14:0/18:0): Endoplasmic Reticulum Membrane <=> Mitochondrial Inner Membrane
PS(14:0/18:1(11Z)): Endoplasmic Reticulum Membrane => Mitochondrial Inner Membrane
PE(14:0/18:1(11Z)): Endoplasmic Reticulum Membrane <=> Mitochondrial Inner Membrane
PS(14:0/18:1(9Z)): Endoplasmic Reticulum Membrane => Mitochondrial Inner Membrane
PE(14:0/18:1(9Z)): Endoplasmic Reticulum Membrane <=> Mitochondrial Inner Membrane
PS(14:0/18:2(9Z,12Z)): Endoplasmic Reticulum Membrane => Mitochondrial Inner Membrane
PE(14:0/18:2(9Z,12Z)): Endoplasmic Reticulum Membrane <=> Mitochondrial Inner Membrane
PS(14:0/18:3(6Z,9Z,12Z)): Endoplasmic Reticulum Membrane => Mitochondrial Inner Membrane
PE(14:0/18:3(6Z,9Z,12Z)): Endoplasmic Reticulum Membrane <=> Mitochondrial Inner Membrane
PS(14:0/18:3(9Z,12Z,15Z)): Endoplasmic Reticulum Membrane => Mitochondrial Inner Membrane
PE(14:0/18:3(9Z,12Z,15Z)): Endoplasmic Reticulum Membrane <=> Mitochondrial Inner Membrane
PS(14:0/18:4(6Z,9Z,12Z,15Z)): Endoplasmic Reticulum Membrane => Mitochondrial Inner Membrane
PE(14:0/18:4(6Z,9Z,12Z,15Z)): Endoplasmic Reticulum Membrane <=> Mitochondrial Inner Membrane